# solute carrier family 4 (sodium bicarbonate transporter), member 10
KEGG ortholog K13861
Symbol: SLC4A10, NCBE

## Functional classification
- KEGG Orthology (KO) > Brite Hierarchies > Protein families: signaling and cellular processes > Transporters
- Transporters > Solute carrier family (SLC) > SLC4: Bicarbonate transporter

## Genes in model organisms
- Homo sapiens (human): SLC4A10
- Mus musculus (house mouse): Slc4a10
- Drosophila melanogaster (fruit fly): Ndae1
- Rattus norvegicus (rat): Slc4a10
- Danio rerio (zebrafish): slc4a10b, slc4a10a

## Cross-references
- GO: 0005452
- TC: 2.A.31.2.3

## References
- Parker MD et al. Characterization of human SLC4A10 as an electroneutral Na/HCO3 cotransporter (NBCn2) with Cl- self-exchange activity. J Biol Chem 283:12777-88 (2008) doi:10.1074/jbc.M707829200
- Parker MD and Boron WF. The divergence, actions, roles, and relatives of sodium-coupled bicarbonate transporters. Physiol Rev 93:803-959 (2013) doi:10.1152/physrev.00023.2012
